# Glucose transporter  1
Class: transporter
Family: Class I transporters
Genes: human SLC2A1; mouse Slc2a1; rat Slc2a1

Ligands:
compound 30 [PMID: 22468970] (allosteric modulator, negative; pIC50 5.7; human; PMID 22468970)
[3H]2-deoxyglucose (non-selective; human)